Pathway figure: The hypoxia-inducible factor (HIF)-1 pathway
Paper: Hypoxia-Inducible Factor (HIF)-1 Regulatory Pathway and its Potential for Therapeutic Intervention in Malignancy and Ischemia. Jennifer E. Ziello, et al. Yale J Biol Med. 2007 Jun;80(2):51-60. PMC2140184, F2
Text mining of the figure suggests these Homo sapiens genes: ARNT, HIF1A, VHL, SP1, EGLN1

Caption: The hypoxia-inducible factor (HIF)-1 pathway. The HIF-1α gene is transcribed in the nucleus with the help of specificity protein (Sp) 1, P300, and HIF-1β. Once translated in the cytoplasm, the HIF-1α protein can either become hydroxylated and ubiquinated, in which case it will be degraded by proteasomes (under normal oxygen conditions). In the setting of hypoxia, it can re-enter the nucleus and form a transcription complex with the HIF-1β subunit. If successfully stabilized with the latter subunit, the final complex ultimately will function to regulate target genes such as vascular endothelial growth factor and cathepsin D. Possible therapeutic intervention points are: the hydroxylation that leads to degradation of HIF-1α, the binding of HIF-1α to its coactivators, and the modulation of HIF-1α activity. Additionally, gene therapy approaches have been used to induce the overexpression of HIF or the disruption of the HIF pathway with antisense oligonucleotides. Abbreviations: PHD: proline-hydroxylase domain containing molecules; Ub: ubiquitin; VHL: von Hippel-Lindau protein.
